Peptidyl-diphthamide biosynthesis in Pyrobaculum islandicum (strain DSM 4184 / JCM 9189 / GEO3)

Class: Protein modification

Member: Diphthine synthase, gene dphB (Pisl_1283), UniProt A1RU15, EC 2.1.1.98
  2-[(3S)-amino-3-carboxypropyl]-L-histidyl-[translation elongation factor 2] + 3 S-adenosyl-L-methionine = diphthine-[translation elongation factor 2] + 3 S-adenosyl-L-homocysteine + 3 H(+) [RHEA:36415]
  Evidence for the pathway: by sequence model
